# cpxRA

Organism: Escherichia coli K-12 MG1655
Source: RegulonDB 14.5
Location: 4103602-4105670, reverse strand
Promoter sequences: the transcription start is the capital letter

Genes in order:
1. cpxR (b3912): DNA-binding transcriptional dual regulator CpxR
2. cpxA (b3911): sensor histidine kinase CpxA

Transcription units:
- cpxR, cpxA, from promoter cpxRp (sigma70), start -16 from cpxR, sequence gggggtgtaaaacaacgtaaagtcatggattagcgacgtctgatgacgtaatttctgcctCggaggtatttaaacaatgaa; activated by CpxR-phosphorylated; repressed by MicF. Weak evidence, PMID 10542180, 19763168.
- cpxR, cpxA, from promoter cpxRp2 (sigma38), start -16 from cpxR, sequence gggggtgtaaaacaacgtaaagtcatggattagcgacgtctgatgacgtaatttctgcctCggaggtatttaaacaatgaa; activated by CpxR-phosphorylated; repressed by MicF. Weak evidence, PMID 10542180, 19763168.
